Tumor-associated antigen specific T cells are a promising immunotherapeutic target in hepatocellular carcinoma
Tumor-associated antigen specific CD8+ T cells in hepatocellular carcinoma – a promising target for immunotherapy. Nathalie Schmidt, et al. Oncoimmunology. 2014;3(9):e954919. PMC4292268, Figure 1

Tumor-associated antigen specific T cells are a promising immunotherapeutic target in hepatocellular carcinoma. (A) Tumor-associated antigen (TAA)-specific CD8+ T cells are present in the natural T-cell repertoire. However, they show a severe functional impairment. Several immunosuppressive mechanisms contribute to this T-cell failure, such as regulatory T cells (Tregs) and inhibitory receptors. Indeed, Tregs are enriched in liver and tumor tissue. Furthermore, the inhibitory receptor programmed cell death 1 (PD-1) is expressed heterogeneously on TAA-specifically expanded CD8+ T cells . (B) Depletion of Tregs prior to antigen-specific expansion in vitro induces an increased proliferation of TAA-specific CD8+ T cells but does not restore effector function. The mechanisms contributing to the impaired effector function are not fully understood. However, blockage of the PD-1/PD-L1 pathway results in a restored IFNγ production in single cases. (C) The aim of an efficient immunotherapeutic approach is to induce proliferation and effector function in TAA-specific CD8+ T cells. Thus, it is crucial to address several immune suppressive mechanisms in future trials in order to unlock the immune system's full antitumoral potential.

Text mining of the figure suggests these Homo sapiens genes: CD8B, CD8A, TREH
